Reaction: 5-dehydroavenasterol (MNXM1371933) + H(+) (MNXM1) + NADPH (MNXM738702) = NADP(+) (MNXM5) + isofucosterol (MNXM737160)
Mass and charge balanced.
Compounds:
- 5-dehydroavenasterol (MNXM1371933; metacycM:CPD-4126), C29H46O, charge 0, SMILES C/C=C(/CC[C@@H](C)[C@H]1CC[C@H]2C3=CC=C4C[C@@H](O)CC[C@]4(C)[C@H]3CC[C@]12C)C(C)C
- H(+) (MNXM1; mnx:PROTON), H, charge 1, SMILES [H+]
- NADPH (MNXM738702; chebi:57783), C21H26N7O17P3, charge -4, SMILES NC(=O)C1=CN([C@@H]2O[C@H](COP(=O)([O-])OP(=O)([O-])OC[C@H]3O[C@@H](N4C=NC5=C4N=CN=C5N)[C@H](OP(=O)([O-])[O-])[C@@H]3O)[C@@H](O)[C@H]2O)C=CC1
- NADP(+) (MNXM5; chebi:58349), C21H25N7O17P3, charge -3, SMILES NC(=O)C1=CC=C[N+]([C@@H]2O[C@H](COP(=O)([O-])OP(=O)([O-])OC[C@H]3O[C@@H](N4C=NC5=C4N=CN=C5N)[C@H](OP(=O)([O-])[O-])[C@@H]3O)[C@@H](O)[C@H]2O)=C1
- isofucosterol (MNXM737160; chebi:28604), C29H48O, charge 0, SMILES C/C=C(/CC[C@@H](C)[C@H]1CC[C@H]2[C@@H]3CC=C4C[C@@H](O)CC[C@]4(C)[C@H]3CC[C@]12C)C(C)C

The same reaction in each source database:
- MetaCyc: isofucosterol + NADP+ <= 5-dehydroavenasterol + NADPH + H+
- ModelSEED: NADP + delta5-Avenasterol = NADPH + H+ + 5-Dehydroavenasterol

Names: 7-dehydrocholesterol reductase
EC numbers: 1.3.1.21 (7-dehydrocholesterol reductase)
Source identifiers: MetaCyc RXN-4210, ModelSEED rxn43532
MetaNetX MNXR121699
